Htr3a+Htr3b
Organism: Mus musculus

Ligands in cell-cell communication lists:
1. Tph1+Slc18a1: listed by CellChatDB v2; 5-HT signalling; non-protein signaling; PMID 23328530
2. Tph1+Slc18a2: listed by CellChatDB v2; 5-HT signalling; non-protein signaling; PMID 23328530
3. Tph1+Slc6a4: listed by CellChatDB v2; 5-HT signalling; non-protein signaling; PMID 23328530
4. Tph2+Slc18a1: listed by CellChatDB v2; 5-HT signalling; non-protein signaling; PMID 23328530
5. Tph2+Slc18a2: listed by CellChatDB v2; 5-HT signalling; non-protein signaling; PMID 23328530
6. Tph2+Slc6a4: listed by CellChatDB v2; 5-HT signalling; non-protein signaling; PMID 23328530